Reaction: But 2 enoyl acyl carrier protein + NADH = Butyryl acyl carrier protein + NAD(+)
Not balanced or not checked.
Compounds:
- But 2 enoyl acyl carrier protein (MNXM1091689; biggM:2beacp)
- NADH (MNXM10; chebi:57945), C21H27N7O14P2, charge -2, SMILES NC(=O)C1=CN([C@@H]2O[C@H](COP(=O)([O-])OP(=O)([O-])OC[C@H]3O[C@@H](N4C=NC5=C4N=CN=C5N)[C@H](O)[C@@H]3O)[C@@H](O)[C@H]2O)C=CC1
- Butyryl acyl carrier protein (MNXM1092624; biggM:butacp)
- NAD(+) (MNXM8; chebi:57540), C21H26N7O14P2, charge -1, SMILES NC(=O)C1=CC=C[N+]([C@@H]2O[C@H](COP(=O)([O-])OP(=O)([O-])OC[C@H]3O[C@@H](N4C=NC5=C4N=CN=C5N)[C@H](O)[C@@H]3O)[C@@H](O)[C@H]2O)=C1

The same reaction in each source database:
- BiGG: Nicotinamide adenine dinucleotide + Butyryl acyl carrier protein = H+ + Nicotinamide adenine dinucleotide - reduced + But 2 enoyl acyl carrier protein

Names: Butyryl acyl carrier proteinmalonyl CoA C acyltransferase

Source identifiers: BiGG BTMAT1
MetaNetX MNXR154923
